# GJA8 (gap junction protein alpha 8)

Organism: Homo sapiens
Source: PhosphoSitePlus regulatory sites

Modified sites with a known effect (2):
- S258 phosphorylation: SLHSIAVsSIQKAKG | function: protein stabilization; intracellular localization | PMID 35120923
- S259 phosphorylation: LHSIAVSsIQKAKGY | function: protein stabilization; intracellular localization | PMID 35120923

Protein type: Channel, misc.; Membrane protein, integral; Membrane protein, multi-pass
UniProt: P48165
